Pathway figure: Molecular pathogenesis and mechanisms of thyroid cancer
Paper: Molecular pathogenesis and mechanisms of thyroid cancer. Mingzhao Xing. Nat Rev Cancer. ;13(3):184-199. PMC3791171, F4
Automatic matches of the figure's words to Homo sapiens gene names (unchecked): TG, TSHR, TPO, BRAF

Caption: a | A follicular thyroid cell is shown, which abundantly expresses the molecules involved in the uptake and metabolism of iodide (I−), including the sodium–iodide symporter (NIS) in the basal membrane, which transports I− coupled with Na+ into the cell from the extracellular compartment. I− is then transported into the follicular lumen via pendrin in the apical membrane where it is oxidized by thyroid peroxidase (TPO) and incorporated into tyrosine amino-acid residues in thyroglobulin (TG) to form iodinated TG (TG-I) for the synthesis of thyroid hormone. The whole process is upregulated by cyclic AMP (cAMP) signalling that is triggered by the binding of thyroid-stimulating hormone (TSH) to its receptor (TSHR) in the membrane. With normal expression and function of this system, I− is abundantly taken up and accumulated in the follicular thyroid cell and in the follicular lumen. b | BRAF-V600E, through activating the MAPK pathway in thyroid cancer, causes the silencing of thyroid-specific genes and shuts off the iodide-handling machinery. Consequently, I− uptake is reduced in the thyroid cell and is sparsely accumulated in the follicular lumen. For simplicity, much molecular detail is omitted.
